CMP-3-deoxy-D-manno-octulosonate biosynthesis in Christiangramia forsetii (strain DSM 17595 / CGMCC 1.15422 / KT0803) (Gramella forsetii)

Class: Nucleotide-sugar biosynthesis

Sub-pathway: CMP-3-deoxy-D-manno-octulosonate from 3-deoxy-D-manno-octulosonate and CTP
Step 1 of 1: 3-deoxy-manno-octulosonate cytidylyltransferase, gene kdsB (GFO_1823), UniProt A0M2E8, EC 2.7.7.38
  3-deoxy-alpha-D-manno-oct-2-ulosonate + CTP = CMP-3-deoxy-beta-D-manno-octulosonate + diphosphate [RHEA:23448]
  Location: Cytoplasm
  Evidence for the pathway: by sequence model
